Curated chemical-gene interactions, Comparative Toxicogenomics Database
Organism: Rattus norvegicus

The compound results in increased expression of mRNA:
- Gap43, Nefl, Stmn2 (PMID 18375950)

The compound results in increased expression of protein:
- Tubb3 (PMID 18375950)

Interactions in context:
- Ascorbic Acid inhibits the reaction [the compound inhibits the reaction [BCO1 protein results in increased oxidation of beta Carotene]] (PMID 9526112)
- the compound inhibits the reaction [BCO1 protein results in increased oxidation of beta Carotene] (PMID 9526112)
- Vitamin E inhibits the reaction [the compound inhibits the reaction [BCO1 protein results in increased oxidation of beta Carotene]] (PMID 9526112)

Effects on cell and tissue processes:
- [Arsenic Trioxide results in decreased cell redox homeostasis] which results in increased abundance of the compound, in Plasma (PMID 30368975)
- boric acid inhibits the reaction [[Arsenic Trioxide results in decreased cell redox homeostasis] which results in increased abundance of the compound], in Plasma (PMID 30368975)
- [Rotenone results in decreased regulation of response to oxidative stress] which results in increased abundance of the compound, in Serum (PMID 28526446)
- thymoquinone inhibits the reaction [[Rotenone results in decreased regulation of response to oxidative stress] which results in increased abundance of the compound], in Serum (PMID 28526446)

Compound: Oxidants (MeSH D016877)
